RHEA:17581: N-carbamoyl-L-amino-acid hydrolase

Enzyme classification: EC 3.5.1.87, N-carbamoyl-L-amino-acid hydrolase
Equation: an N-carbamoyl-L-alpha-amino acid + H2O + 2 H(+) = an L-alpha-amino acid + NH4(+) + CO2
Left side:
- an N-carbamoyl-L-alpha-amino acid [N-carbamoyl-L-α-amino acid anion]: CHEBI:58865; formula C3H4N2O3R, charge -1; SMILES [1*][C@H](NC(N)=O)C(=O)[O-]
- H2O [water]: CHEBI:15377; formula H2O, charge 0; SMILES O
- 2 x H(+) [hydron]: CHEBI:15378; formula H, charge 1; SMILES [H+]
Right side:
- an L-alpha-amino acid [L-α-amino acid zwitterion]: CHEBI:59869; formula C2H4NO2R, charge 0; SMILES *[C@H]([NH3+])C(=O)[O-]
- NH4(+) [ammonium]: CHEBI:28938; formula H4N, charge 1; SMILES [NH4+]
- CO2 [carbon dioxide]: CHEBI:16526; formula CO2, charge 0; SMILES O=C=O
Reaction SMILES (left to right): [1*][C@H](NC(N)=O)C(=O)[O-].[H]O[H].[H+].[H+]>>*[C@H]([NH3+])C(=O)[O-].[H][N+]([H])([H])[H].O=C=O
Status: approved, chemically balanced.
Gene Ontology function: GO:0050538 N-carbamoyl-L-amino-acid hydrolase activity
Cross-references: MetaCyc 3.5.1.87-RXN; KEGG R05782
General form of 11 reaction(s):
- N-carbamoyl-L-aspartate + H2O + 2 H(+) = L-aspartate + NH4(+) + CO2 (RHEA:14365)
- N-carbamoyl-L-methionine + H2O + 2 H(+) = L-methionine + NH4(+) + CO2 (RHEA:72783)
- N-carbamoyl-L-cysteine + H2O + 2 H(+) = L-cysteine + NH4(+) + CO2 (RHEA:72787)
- N-carbamoyl-L-tryptophan + H2O + 2 H(+) = L-tryptophan + NH4(+) + CO2 (RHEA:72823)
- N-carbamoyl-L-alanine + H2O + 2 H(+) = L-alanine + NH4(+) + CO2 (RHEA:72827)
- N-carbamoyl-L-phenylalanine + H2O + 2 H(+) = L-phenylalanine + NH4(+) + CO2 (RHEA:83911)
- N-carbamoyl-L-valine + H2O + 2 H(+) = L-valine + NH4(+) + CO2 (RHEA:83915)
- N-carbamoyl-L-glutamate + H2O + 2 H(+) = L-glutamate + NH4(+) + CO2 (RHEA:84011)
- N-carbamoylglycine + H2O + 2 H(+) = glycine + NH4(+) + CO2 (RHEA:84015)
- N-carbamoyl-L-leucine + H2O + 2 H(+) = L-leucine + NH4(+) + CO2 (RHEA:84019)
- N-carbamoyl-L-tyrosine + H2O + 2 H(+) = L-tyrosine + NH4(+) + CO2 (RHEA:84023)

Enzymes curated in Swiss-Prot (5 proteins, 4 organisms):
- Geobacillus stearothermophilus (Bacillus stearothermophilus): amaB, N-carbamoyl-L-amino acid amidohydrolase (P37113; physiological direction left-to-right; experimental; PMID:9023955); amaB, N-carbamoyl-L-amino acid amidohydrolase (Q53389; physiological direction left-to-right; experimental; PMID:22904279)
- Paenarthrobacter aurescens (Arthrobacter aurescens): hyuC, N-carbamoyl-L-amino-acid amidohydrolase (Q9F464; physiological direction left-to-right; experimental; PMID:10194852)
- Pseudomonas sp. (strain NS671): hyuC, N-carbamoyl-L-amino-acid amidohydrolase (Q01264; physiological direction left-to-right; experimental; PMID:1732229)
- Rhizobium meliloti (Ensifer meliloti) (Sinorhizobium meliloti): hyuC, N-carbamoyl-L-amino-acid amidohydrolase (Q6DTN4; physiological direction left-to-right; experimental; PMID:16254442)

Literature: PMID:11849938, PMID:22904279, PMID:16254442
